Complex: Interleukin-17A-F receptor-ligand complex
Organism: Homo sapiens
Complex Portal accession: CPX-8776
Also called: IL-17 signalosome; IL17-IL17F-IL17RA-IL17RC-TRAF3IP2 complex; IL17A-IL17F-IL17RA-IL17RC-TRAF3IP2 complex; IL17A-IL17F-IL17RA-IL17RC-ACT1 complex

Pro-inflammatory cytokine receptor which plays a key role in both adaptive and innate immunity. TRAF3IP2 polyubiquitinates TRAF6 (Q9Y4K3) leading to the recruitment of downstream molecules and the activation of NF-KB and the mitogen-activated protein kinase (MAPK) pathways. Expressed by CD4+ type 17 helper cells and Tc17 cells, IL17 is also produced by several innate immune cells. IL17RA is the common subunit for all of the IL17 receptors and IL17 signalling is moderated by the restricted expression of IL17RC to non-hematopoietic epithelial and mesenchymal cells. Unrestrained IL17 signalling is associated with autoimmune diseases and cancer progression, but it is also crucial for protection from fungal and bacterial infections, including the commensal Candida albicans and Klebsiella pneumoniae. IL17 is also thought to play a dominant protective role in maintaining intestinal barrier integrity.

Properties: The IL17A:IL17F heterodimer is flanked by one IL17RA and one IL17RC subunit. Binding of the cytokine results in structural changes to the amino-terminal fibronectin type-III domain (D1) of IL17RA enabling dimerization through the formation of a sizable IL17RA-IL17RA interface. Initiation of IL17 dependent signalling requires the binding of the TRAF3IP2 adaptor molecule to IL17RA and IL17RC via the SEFIR domain present in those proteins. The exact stoichiometry of the TRAF3IP2 association is not known, but is approximated to six.

Gene Ontology: plasma membrane (GO:0005886); interleukin-17 receptor activity (GO:0030368); protein K63-linked ubiquitination (GO:0070534); T-helper 17 type immune response (GO:0072538); interleukin-17-mediated signaling pathway (GO:0097400)

Components:
TRAF3IP2 (E3 ubiquitin ligase TRAF3IP2, UniProt O43734)
IL17A (Interleukin-17A, UniProt Q16552), 2 copies
IL17RC (Interleukin-17 receptor C, UniProt Q8NAC3), 2 copies
IL17RA (Interleukin-17 receptor A, UniProt Q96F46), 2 copies
IL17F (Interleukin-17F, UniProt Q96PD4), 2 copies

Disease: Chronic mucocutaneous candidiasis [CMC, MONDO:0015279, MONDO:0014642]. Rare mutations in IL-17 signalling genes (IL17RA, IL17RC, ACT1) are associated with CMC.; Autoimmune polyendocrine syndrome type 1 (AIRE defficiency [MONDO:0009411]) or APECED syndrome, is a genetic disease that manifests in childhood or early adolescence with a combination of chronic mucocutaneous candidiasis, hypoparathyroidism and autoimmune adrenal failure. AIRE deficiency is associated with high-titer neutralizing antibodies to TH17 cell cytokines (IL-17A, IL-17F and/or IL22).
Comment: TRAF3IP2 stoichiometry is not defined because the exact number of molecules associated with IL17RA/IL17RC in unclear (PMID:32696476, Fig. 6G).
EC: 2.3.2.27
Reactome: R-HSA-448403
PDB structures: 5N92, 5NAN
Evidence: biological system reconstruction evidence based on inference from background scientific knowledge used in manual assertion (ECO:0005547)
References: PMID 19838198, PMID 20383173, PMID 23023676, PMID 28254169, PMID 31745337, PMID 34863654, PMID 36260993